Slc31a2 (MGI:MGI:1333844)
Organism: Mus musculus
Type: Gene Ontology causal activity model

Annotated activities:
- Slc31a2 acts causally upstream of or within not copper ion transmembrane transport [mutant phenotype: PMID 24167251]
- Slc31a2 acts causally upstream of or within intracellular copper ion homeostasis (occurs in muscle tissue) [mutant phenotype: PMID 24167251]
- Slc31a2 acts causally upstream of or within regulation of copper ion transmembrane transport (occurs in endosome) [mutant phenotype: PMID 24167251]
- Slc31a2 acts causally upstream of or within intracellular copper ion homeostasis (occurs in brain) [mutant phenotype: PMID 24167251]
- Slc31a2 acts causally upstream of or within intracellular copper ion homeostasis (occurs in spleen) [mutant phenotype: PMID 24167251]
- Slc31a2 acts causally upstream of or within intracellular copper ion homeostasis (occurs in testis) [mutant phenotype: PMID 24167251]
- Slc31a2 acts causally upstream of or within intracellular copper ion homeostasis [genetic interaction: PMID 24167251]
- Slc31a2 acts causally upstream of or within not copper ion transport [mutant phenotype: PMID 24167251]
- Slc31a2 acts causally upstream of or within intracellular copper ion homeostasis (occurs in metanephros) [mutant phenotype: PMID 24167251]
- Slc31a2 has not copper ion transmembrane transporter activity [mutant phenotype: PMID 24167251]
- Slc31a2 has protein binding; input Slc31a1 [physical interaction: PMID 24167251]
Other statements:
- Slc31a2 (located in late endosome) [direct assay: PMID 24167251]
- Slc31a2 (located in membrane) [direct assay: PMID 24167251]
- Slc31a2 (located in recycling endosome) [direct assay: PMID 24167251]